CGP 55845A
Rattus norvegicus, Comparative Toxicogenomics Database, MeSH C085075

Effects on cell and tissue processes:
- CGP 55845A inhibits the reaction [Baclofen affects excitatory postsynaptic potential], in CA3 Region, Hippocampal, Neurons (PMID 12527730)
- CGP 55845A inhibits the reaction [Baclofen results in decreased excitatory postsynaptic potential], in Superior Colliculi, Neurons (PMID 11958859)
- CGP 55845A inhibits the reaction [Baclofen affects inhibitory postsynaptic potential], in CA3 Region, Hippocampal, Neurons (PMID 12527730)
